A KEGG ortholog group

## Reactions catalysed
dTDP-4-amino-4,6-dideoxy-D-glucose + 2-Oxoglutarate <=> dTDP-4-oxo-6-deoxy-D-glucose + L-Glutamate (R02773)

## Pathways
Acarbose and validamycin biosynthesis (map00525)
Metabolic pathways (map01100)
Biosynthesis of secondary metabolites (map01110)

## Functional classification
Enzymes > 2. Transferases > 2.6  Transferring nitrogenous groups > 2.6.1  Transaminases > 2.6.1.33  this ortholog

This ortholog is dTDP-4-amino-4,6-dideoxy-D-glucose transaminase.
KEGG ortholog K20428
Symbol: acbV
EC: 2.6.1.33

## Cross-references
COG: COG0160 COG4992
GO: 0019179

## References
Wendler S et al. The cytosolic and extracellular proteomes of Actinoplanes sp. SE50/110 led to the identification of gene products involved in acarbose metabolism. J Biotechnol 167:178-89 (2013) doi:10.1016/j.jbiotec.2012.08.011
